desmedipham
Homo sapiens, Comparative Toxicogenomics Database, MeSH C001984

Effects on cell and tissue processes:
- [sodium arsenite affects benzene metabolic process] which results in increased abundance of desmedipham, in Hep G2 Cells (PMID 38734222)
- [bufalin affects carboxylic acid metabolic process] which results in decreased abundance of desmedipham, in A549 Cells (PMID 36924737)
